Reaction: Uridine + Na+ <-> Uridine + Na+ (SABIO-RK)

Homo sapiens:
  - Uridine + Na+ => Uridine + Na+; rate law Hill Cooperativity; recombinant; pH 7.5, 20 °C; Hill coefficient(Na+) 2.1 ± 0.3, concentration(Uridine) 1e-05 M, S_half(Na+) 0.016 ± 0.001 M, concentration(Na+) 0 to 0.1 M
Mus musculus:
  - Uridine + Na+ => Uridine + Na+; rate law Hill Cooperativity; recombinant; pH 7.5, 20 °C; concentration(Uridine) 1e-05 M, concentration(Na+) 0 to 0.1 M, S_half(Na+) 0.007 ± 0.001 M, Hill coefficient(Na+) 2.15 ± 0.15